3-cyanopyridine (cpd22005) in ModelSEED biochemistry

formula C6H4N2, charge 0, mass 104.0; SMILES N#Cc1cccnc1; InChIKey GZPHSAQLYPIAIN-UHFFFAOYSA-N

MetaCyc 3-CYANOPYRIDINE

Formed in:
- E-pyridine-3-aldoxime => H2O + 3-cyanopyridine (rxn20709, EC 4.2.1.-)
Consumed in:
- H2O + 3-cyanopyridine <=> Nicotinamide (rxn20285, EC 4.2.1.84)